DEGs in plant hormone signal transduction pathway
Comparative transcriptome revealed the molecular responses of Aconitum carmichaelii Debx. to downy mildew at different stages of disease development. Lijuan Chen, et al. BMC Plant Biol. 2024;24(NA). PMC11044490, F6

DEGs in plant hormone signal transduction pathway. This image was granted permission by KEGG

Text mining of the figure suggests these Homo sapiens genes: 108348016, NPR1, BIN2, TF, EBF2, EBF1
